Glycine--tRNA ligase (gene GARS, UniProt P41250, HMDBP00565, locus 7p15); also called AP-4-A synthetase, Diadenosine tetraphosphate synthetase, GlyRS, Glycine--tRNA ligase, Glycyl-tRNA synthetase

Organism: Homo sapiens
Type: enzyme
EC: 6.1.1.14, 2.7.7.-
Location: Cytoplasm; Mitochondrion
General function: Involved in nucleotide binding
Specific function: Catalyzes the attachment of glycine to tRNA(Gly). Is also able produce diadenosine tetraphosphate (Ap4A), a universal pleiotropic signaling molecule needed for cell regulation pathways, by direct condensation of 2 ATPs.
Domains: HGTP_anticodon (PF03129), tRNA-synt_2b (PF00587), WHEP-TRS (PF00458)

Reactions:
reaction R03654 (experimental data)

Associated metabolites:
Glycine (PMID 17150752, 17433503, 16982409, 17544401, 17035524); Adenosine monophosphate; Pyrophosphate; Adenosine triphosphate; Phosphate

Pathways:
3-Phosphoglycerate dehydrogenase deficiency (SMP00721); Aminoacyl-tRNA biosynthesis (map00970); Dihydropyrimidine Dehydrogenase Deficiency (DHPD) (SMP00179); Dimethylglycine Dehydrogenase Deficiency (SMP00484); Dimethylglycine Dehydrogenase Deficiency (SMP00242); Glycine, serine and threonine metabolism (map00260); Hyperglycinemia, non-ketotic (SMP00485); Non Ketotic Hyperglycinemia (SMP00223); Sarcosinemia (SMP00244)

Gene Ontology:
Biological process: cell death; glycyl-tRNA aminoacylation; tRNA aminoacylation for protein translation; diadenosine tetraphosphate biosynthetic process
Cellular component: cytosol; mitochondrial matrix; secretory granule
Component: cell part; intracellular part; cytoplasm
Function: binding; nucleotide binding; catalytic activity; nucleoside binding; purine nucleoside binding; adenyl nucleotide binding; adenyl ribonucleotide binding; atp binding; ligase activity; ligase activity, forming carbon-oxygen bonds; ligase activity, forming aminoacyl-trna and related compounds; aminoacyl-trna ligase activity; glycine-trna ligase activity
Molecular function: ATP binding; glycine-tRNA ligase activity; protein dimerization activity
Process: metabolic process; biosynthetic process; macromolecule metabolic process; cellular macromolecule metabolic process; rna metabolic process; ncrna metabolic process; trna metabolic process; trna aminoacylation; trna aminoacylation for protein translation; macromolecule biosynthetic process; cellular macromolecule biosynthetic process; translation; glycyl-trna aminoacylation

References:
PMID 14702039, PMID 15489334, PMID 19608861, PMID 12853948, PMID 7962006, PMID 7753621, PMID 7961834, PMID 9524218, PMID 17544401, PMID 17545306, PMID 19710017, PMID 12690580